# MetJ regulon

Organism: Shewanella piezotolerans WP3
Source: RegPrecise 3
Regulator type: Transcription factor
Regulation mode: repressor
Size: 13 genes in 11 operons
Method: comparative genomics reconstruction; positions are relative to the first gene's start codon

Regulated operons:
- metT. Sites: AAACATCT-(0)-AGACGTCT at -165 (score 7.1); AGACGTCT-(0)-AAATTGAC at -157 (score 5.3). Genes: metT (swp_4410): Methionine transporter MetT, NhaC antiporter family.
- metB-metL. Sites: GGACGTCT-(0)-AAACGGCT at -101 (score 6.3); AGACGTCC-(0)-AGACATCC at -48 (score 6.9). Genes: metB (swp_4557): Cystathionine gamma-synthase (EC 2.5.1.48); metL (swp_4556): Aspartokinase (EC 2.7.2.4) / Homoserine dehydrogenase (EC 1.1.1.3).
- COG3126-metA. Sites: GGACATAT-(0)-AGACTTCT at -48 (score 6.2); AGACTTCT-(0)-AGAAGTCT at -40 (score 6.7); AGAAGTCT-(0)-TGATGTAT at -32 (score 5.6). Genes: COG3126 (swp_3393): Lipoprotein-related protein; metA (swp_3392): Homoserine O-succinyltransferase (EC 2.3.1.46).
- metK. Sites: AGCCGTCT-(0)-AGATGTAG at -60 (score 5.8); AGATGTAG-(0)-ATACTTCT at -52 (score 5.2). Genes: metK (swp_4245): S-adenosylmethionine synthetase (EC 2.5.1.6).
- metY. Sites: AAACATTT-(0)-AGACTTCT at -71 (score 6.2); AGACTTCT-(0)-AGATGGCT at -63 (score 6.3). Genes: metY (swp_4408): O-acetylhomoserine sulfhydrylase (EC 2.5.1.49) / O-succinylhomoserine sulfhydrylase (EC 2.5.1.48).
- metR. Sites: AGACTTCT-(0)-AGACGTCC at -97 (score 7); AGACGTCC-(0)-AGATACCC at -89 (score 5.9). Genes: metR (swp_1138): Homocysteine-responsive transcriptional regulator of methionine metabolism, LysR family.
- metH. Sites: GGACGTCT-(0)-ATACGTAT at -128 (score 6.3); ATACGTAT-(0)-AAATGTCC at -120 (score 5.7). Genes: metH (swp_0992): 5-methyltetrahydrofolate--homocysteine methyltransferase (EC 2.1.1.13).
- metJ. Sites: GGATGTCT-(0)-GGACGTCT at -177 (score 6.6); GGACGTCT-(0)-AAATGTAC at -169 (score 6); AGCCGTTT-(0)-AGACGTCC at -124 (score 6.6); AGACGTCC-(0)-AAGCATTT at -116 (score 5.8). Genes: metJ (swp_4558): S-adenosylmethionine-responsive transcriptional repressor MetJ.
- msrA. Sites: AGACATCT-(0)-AGCCATCC at -46 (score 6.5); AGCCATCC-(0)-AAACGGCT at -38 (score 5.8). Genes: msrA (swp_2608): Peptide methionine sulfoxide reductase MsrA (EC 1.8.4.11).
- btuB. Sites: AGACATTT-(0)-AACCGTAT at -401 (score 5.8); AACCGTAT-(0)-AGACGTCT at -393 (score 6.5). Genes: btuB (swp_3945): TonB-dependent outer membrane transporter for vitamin B12.
- metC. Sites: AGCCGTTT-(0)-AGATGTTA at -61 (score 5.4); AGATGTTA-(0)-AGATGGCT at -53 (score 5.3). Genes: metC (swp_3096): Cystathionine beta-lyase (EC 4.4.1.8).

Biological process: Methionine biosynthesis; Methionine metabolism
Effector: S-adenosylmethionine
Regulator family: MetJ
Regulator locus tag: swp_4558
Regulog: MetJ - Shewanellaceae
